Pathway: NAD(+) biosynthesis
Organism: Desulforapulum autotrophicum (strain ATCC 43914 / DSM 3382 / VKM B-1955 / HRM2) (Desulfobacterium autotrophicum)

Class: Cofactor biosynthesis

Sub-pathway: nicotinate D-ribonucleotide from nicotinate
Step 1 of 1: Nicotinate phosphoribosyltransferase, gene pncB (HRM2_02990), UniProt C0QFM5, EC 6.3.4.21
  5-phospho-alpha-D-ribose 1-diphosphate + nicotinate + ATP + H2O = nicotinate beta-D-ribonucleotide + ADP + phosphate + diphosphate [RHEA:36163]
  Evidence for the pathway: by sequence model
